Caption: The reaction pathway of the hydroxylation of benzene and protoporphyrin IX loading and the mechanism elucidating the light-induced biological effects (Apoptosis). Reprinted from [], MDPI Publications, 2020.
Paper: Recent Development to Explore the Use of Biodegradable Periodic Mesoporous Organosilica (BPMO) Nanomaterials for Cancer Therapy. Shanmugavel Chinnathambi, et al. Pharmaceutics. 2020 Sep;12(9):890. PMC7558858, F5
Pathway figure: Reaction pathway of the hydroxylation of benzene and protoporphyrin IX loading and the mechanism elucidating the light-induced biological effects (Apoptosis)
